acetyl-CoA C-acyltransferase (EC 2.3.1.16): catalytic mechanism

Thiolases form a ubiquitous family of enzymes found in both prokaryotes and eukaryotes. Thiolases catalyse the reversible two step cleavage of acyl-CoA into CoA and acetyl-CoA. There are two classes of thiolases, I and II. This entry represents the Class II thiolases. Class II only acts upon acetoacetyl-CoA and its main function is to synthesise this compound in a Claisen condensation reaction important in several biosynthetic pathways.
Reference protein: 3-ketoacyl-CoA thiolase, peroxisomal, POT1 (P27796) of Saccharomyces cerevisiae (strain ATCC 204508 / S288c) (Baker's yeast)
Reaction: acetyl-CoA(4-) (CHEBI:57288) + acyl-CoA(4-) (CHEBI:58342) => 3-oxoacyl-CoA(4-) (CHEBI:90726) + coenzyme A(4-) (CHEBI:57287)

Catalytic residues:
- His375 (His375 in PDB 1afw chain A, CATH 3.40.47.10): electrostatic stabiliser, hydrogen bond acceptor, hydrogen bond donor, proton acceptor, proton donor
- Cys403 (Cys403 in PDB 1afw chain A, CATH 3.40.47.10): electrostatic stabiliser, hydrogen bond acceptor, hydrogen bond donor, proton acceptor, proton donor
- Gly405 (Gly405 in PDB 1afw chain A, CATH 3.40.47.10), main-N: electrostatic stabiliser, hydrogen bond donor
- Cys125 (Cys125 in PDB 1afw chain A, CATH 3.40.47.10): covalently attached, hydrogen bond acceptor, hydrogen bond donor, nucleofuge, nucleophile, proton acceptor, proton donor

Mechanism proposal 1 (rating 3 of 3): His375 deprotonates Cys125 to activate it as a nucleophile. Cys125 attacks the carbonyl of the acyl-CoA in an addition reaction, forming an oxyanion transition state. This is stabilised by the main-chain amide of Gly405. The oxyanion collapses, eliminating CoA with concomitant deprotonation of Cys403. Cys403 then deprotonates the methyl group of the acetyl CoA with concomitant double bond rearrangement. The acetyl-CoA oxyanion collapses, initiating a nucleophilic attack on the acylated Cys125 in an addition reaction. The oxyanion collapses eliminating Cys125 with concomitant deprotonation of His375, restoring the enzyme to its native state.
Step 1. His375 deprotonates Cys125.
Step 2. Cys125 initiates a nucleophilic attack on the carbonyl carbon of the acyl-CoA in an addition reaction.
Step 3. The oxyanion collapses, eliminating CoA with concomitant deprotonation of Cys403.
Step 4. Cys403 deprotonates the CH3 of the acetyl-CoA, with concomitant double bond rearrangement.
Step 5. The acetyl-CoA oxyanion collapses, initiating a nucleophilic attack on the acylated Cys125 in an addition reaction.
Step 6. The oxyanion collapses eliminating Cys125 with concomitant deprotonation of His375.
Chemical components: bimolecular nucleophilic addition, enzyme-substrate complex formation, intermediate terminated, overall product formed, native state of enzyme regenerated, enzyme-substrate complex cleavage, unimolecular elimination by the conjugate base, intermediate collapse, assisted keto-enol tautomerisation, aldol addition, overall reactant used, intermediate formation, proton transfer
References: Optimal conditions for the iodination of fibrinogen using immobilized lactoperoxidase (PMID:942066); A biosynthetic thiolase in complex with a reaction intermediate: the crystal structure provides new insights into the catalytic mechanism (PMID:10545327); FadA5 a Thiolase from Mycobacterium tuberculosis: A Steroid-Binding Pocket Reveals the Potential for Drug Development against Tuberculosis (PMID:25482540); doi:10.1016/s0969-2126(94)00081-6; A Thiolase of Mycobacterium tuberculosis Is Required for Virulence and Production of Androstenedione and Androstadienedione from Cholesterol (PMID:19822655); Crystallographic analysis of the reaction pathway of Zoogloea ramigera biosynthetic thiolase11Edited by I. A. Wilson (PMID:10764581); The 1.8 Å crystal structure of the dimeric peroxisomal 3-ketoacyl-CoA thiolase of Saccharomyces cerevisiae: implications for substrate binding and reaction mechanism (PMID:9402066)
